Pathway figure: Possible EPO signaling pathway
Paper: Convulsive Stress Mimics Brain Hypoxia and Promotes the P-Glycoprotein (P-gp) and Erythropoietin Receptor Overexpression. Recombinant Human Erythropoietin Effect on P-gp Activity. Amalia Merelli, et al. Front Neurosci. 2019;13:750. PMC6652211, F6
Candidate Homo sapiens genes, from OCR of the figure and alias matching: EPO, EPHB4, EPOR, BCR, PLCG1

Caption: Possible EPO signaling pathway. Schematic representation of the all possible molecular mechanism. Interaction described by bibliography are represented by solid arrows while other possible target of EPO is represented by dashed arrows.
